EC 3.1.4.4: phospholipase D (BRENDA) (part 22 of 23)

Names used (continued):
- phospholipase Dalpha3; Arabidopsis thaliana [Hong 2008a, Hong 2008c]
- phospholipase Dbeta; Arabidopsis thaliana [Pappan 2004]
- phospholipase Dzeta2; Arabidopsis thaliana [Taniguchi 2010]
- phospholipid-specific phosphodiesterase; Homo sapiens [Brandenburg 2014]
- PIP2-dependent PLD; Nicotiana tabacum [Pejchar 2008]
- PIP2-independent PLD; Nicotiana tabacum [Pleskot 2010]
- PIP2-PLD; Rattus norvegicus [Pasquare 2004]
- PLD; Pseudomonas aeruginosa, Homo sapiens, Mus musculus, Nicotiana tabacum, Rattus norvegicus, Streptomyces olivochromogenes, Zea mays, Streptomyces antibioticus, Streptomyces sp., Arabidopsis thaliana, Vitis vinifera, Sorghum bicolor, Brassica oleracea, Cricetulus griseus, Streptomyces tendae, Saccharomyces cerevisiae, Streptomyces chromofuscus, Bos taurus, Oryctolagus cuniculus, Caenorhabditis elegans, Dictyostelium discoideum, Drosophila melanogaster, Streptomyces cinnamoneus, Streptomyces halstedii, Streptomyces septatus, Danio rerio, Rickettsia prowazekii, Acinetobacter baumannii, Silybum marianum, Chlamydia pneumoniae, Actinobacteria, Jatropha curcas, Aplysia kurodai, Oryza sativa, Helianthus annuus, Streptomyces racemochromogenes, Capsella bursa-pastoris, Actinomadura sp. [Wilderman 2001, Chien 2004, Peng 2005, Zonia 2004, Kim 2010, Cho 2008, Simkhada 2009b, Apostolakos 2008, Masayama 2008, Lee 2009a, Krinke 2009, Wan 2008, Masayama 2009, Monreal 2010, Liu 2008, Dippe 2009b, Taves 2008, Mander 2009, Rappley 2009, Hamdi 2008, Donaldson 2009, Rudge 2009, Lee 2009b, Raghu 2009, Kanaho 2009]
- PLD; further papers [Uesugi 2009, Park 2009, Pejchar 2008, Greco 2009, Buxmann 2010a, Buxmann 2010b, Zeng 2009, Kang 2009, Issuree 2009, Driskell 2009, Jacobs 2010, Peltz 2009, Idkowiak-Baldys 2009, Fang 2010, Madrid 2010, El Azreq 2010, Everett 2010, Moon 2009, Mancini 2009, Nakazawa 2009, Liu 2010, Steinhour 2008, Webb 2010, Yoon 2009, Kawasaki 2008]
- PLD; further papers [Brandenburg 2008, Hong 2009a, Hong 2009b, Pleskot 2010, Yamaguchi 2009, Hong 2008c, Sun 2008, Jaafar 2011, Moreno-Perez 2010, Chen 2013, Damnjanovic 2014, Tanaka 2013, Liu 2014, Damnjanovic 2013, Brandenburg 2014, Damnjanovic 2012]
- PLD type 2; Homo sapiens [Mor 2009]
- PLD-1; Rattus norvegicus, Caenorhabditis elegans [Glitsch 2010, Park 2018]
- PLD-A; Papaver somniferum [Oblozinsky 2005]
- PLD-B; Papaver somniferum [Oblozinsky 2005]
- PLD-PMF; Streptomyces sp. PMF [Morasso 2009]
- PLD1; Papaver somniferum, Homo sapiens, Phytophthora infestans, Rattus norvegicus, Mus musculus, Paralichthys olivaceus, Mammalia, Danio rerio [Lerchner 2005, Cadwallader 2004, Ahn 2006, Meijer 2005, Lee 2004, Stahelin 2004, Kim 2006b, Henage 2006, Lee 2005, di Fulvio 2005, Hui 2004, Kim 2010, Gemeinhardt 2008, Lewis 2009, Lavieri 2009, Disse 2009, Nagasaki 2008, Jeon 2008, Sethu 2008, Chae 2008, Vorland 2008a, Vorland 2008b, Riebeling 2008, Donaldson 2009, Rudge 2009]
- PLD1; further papers [Raghu 2009, Oliveira 2010, Zeng 2009, Haga 2009, Glitsch 2010, Idkowiak-Baldys 2009, Fang 2010, Cowell 2009, Moon 2008, Mor 2009, Brandenburg 2009, Sun 2008, Ma 2010, Hodges 2011, Jaafar 2011, Lavieri 2010, Damnjanovic 2013, Bumpus 2017, Scott 2015, Zhu 2015]
- PLD103; Streptomyces racemochromogenes [Nakazawa 2010]
- PLD2; Chlorocebus aethiops, Papaver somniferum, Brassica oleracea, Homo sapiens, Rattus norvegicus, Arachis hypogaea, Mus musculus, Mammalia, Danio rerio [Chen 2004, Lerchner 2005, Younus 2004, Ahn 2006, Paruch 2006, Laulagnier 2004, Lee 2004, Choi 2004, Nakazawa 2006, Kim 2010, Gemeinhardt 2008, Lewis 2009, Lavieri 2009, Disse 2009, Nagasaki 2008, Sethu 2008, Chae 2008, Vorland 2008a, Vorland 2008b, Hamdi 2008, Riebeling 2008, Donaldson 2009, Rudge 2009, Raghu 2009, Oliveira 2010]
- PLD2; further papers [Park 2010, Haga 2009, Idkowiak-Baldys 2009, Fang 2010, Koch 2009, Mor 2009, Henkels 2010, Brandenburg 2009, Knoepp 2008, Sun 2008, Lavieri 2010, Bumpus 2017, Scott 2015, Zhu 2015]
- PLD2a; Homo sapiens [di Fulvio 2005]
- PLD2alpha; Brassica oleracea [Dippe 2009b]
- PLD684; Streptomyces sp. [Simkhada 2009a]
- PldA; Pseudomonas aeruginosa [Scott 2015, Spencer 2015]
- PLDalpha; Jatropha curcas, Nicotiana tabacum, Oryza sativa, Helianthus annuus, Arabidopsis thaliana [Liu 2010, Pleskot 2010, Shen 2011, Moreno-Perez 2010, Abdelkafi 2011, Rahier 2016]
- PLDalpha1; Arabidopsis thaliana, Brassica oleracea [Hong 2008a, Hong 2008b, Hong 2009a, Damnjanovic 2013]
- PLDalpha2; Brassica oleracea [Kuppe 2008]
- PLDalpha3; Arabidopsis thaliana, Nicotiana tabacum [Hong 2008a, Hong 2009a, Pleskot 2010, Hong 2008c]
- PldB; Dictyostelium discoideum [Ray 2011]
- PLDbeta; Arabidopsis thaliana, Nicotiana tabacum [Pappan 2004, Pleskot 2010, Rahier 2016]
- PLDbeta1; Nicotiana tabacum, Oryza sativa [Pleskot 2010, Yamaguchi 2009]
- PLDcab; Brassica oleracea [Dippe 2008]
- PLDdelta; Arabidopsis thaliana, Nicotiana tabacum [Hong 2009a, Pleskot 2010]
- PLDepsilon; Arabidopsis thaliana [Hong 2009a, Hong 2009b]
- PLDGB; Allium sativum [Khatoon 2008]
- PLDStr; Streptomyces sp. [Dippe 2008]
- PLDzeta2; Arabidopsis thaliana [Taniguchi 2010]
- PoPLD; Paralichthys olivaceus [Jeon 2008]
- pPLD1; Papaver somniferum [Dippe 2009a]
- pPLD2; Papaver somniferum [Dippe 2009a]
- PXTM-PLD; Phytophthora infestans [Meijer 2005]
- SaPLD; Streptomyces antibioticus [Damnjanovic 2014]
- sphingolipid-specific phospholipase D; Arabidopsis thaliana, Brassica oleracea, Capsella bursa-pastoris [Tanaka 2013]
- SPO14; Saccharomyces cerevisiae [Connolly 2006, Rappley 2009]
- TH-2PLD; Streptomyces septatus [Uesugi 2005]

References:
[Chen 2004] Chen, J.S.; Exton, J.H. Regulation of phospholipase D2 activity by protein kinase Calpha (2004), J. Biol. Chem., 279, 22076-22083.
[Wilderman 2001] Wilderman, P.J.; Vasil, A.I.; Johnson, Z.; Vasil, M.L. Genetic and biochemical analyses of a eukaryotic-like phospholipase D of Pseudomonas aeruginosa suggest horizontal acquisition and a role for persistence in a chronic pulmonary infection model (2001), Mol. Microbiol., 39, 291-303.
[Lerchner 2005] Lerchner, A.; Mansfeld, J.; Schaeffner, I.; Schoeps, R.; Beer, H.K.; Ulbrich-Hofmann, R. Two highly homologous phospholipase D isoenzymes from Papaver somniferum L. with different transphosphatidylation potential (2005), Biochim. Biophys. Acta, 1737, 94-101.
[Younus 2004] Younus, H.; Rajcani, J.; Ulbrich-Hofmann, R.; Saleemuddin, M. Behaviour of a recombinant cabbage (Brassica oleracea) phospholipase D immobilized on CNBr-activated and antibody supports (2004), Biotechnol. Appl. Biochem., 40, 95-99.
[Oblozinsky 2005] Oblozinsky, M.; Ulbrich-Hofmann, R.; Bezakova, L. Head group specificity of phospholipase D isoenzymes from poppy seedlings (Papaver somniferum L.) (2005), Biotechnol. Lett., 27, 181-185.
[Chien 2004] Chien, E.J.; Chen, C.C.; Chien, C.H.; Yeh, T.P.; Lu, L.M. Activation and up-regulation of phospholipase D expression by lipopolysaccharide in human peripheral T cells (2004), Chin. J. Physiol., 47, 203-209.
[Connolly 2006] Connolly, J.E.; Engebrecht, J. The Arf-GTPase-activating protein Gsc1p is essential for sporulation and regulates the phospholipase D Spo14p (2006), Eukaryot. Cell, 5, 112-124.
[Cadwallader 2004] Cadwallader, K.A.; Uddin, M.; Condliffe, A.M.; Cowburn, A.S.; White, J.F.; Skepper, J.N.; Ktistakis, N.T.; Chilvers, E.R. Effect of priming on activation and localization of phospholipase D-1 in human neutrophils (2004), Eur. J. Biochem., 271, 2755-2764.
[Ahn 2006] Ahn, B.H.; Min, G.; Bae, Y.S.; Min do, S. Phospholipase D is activated and phosphorylated by casein kinase-II in human U87 astroglioma cells (2006), Exp. Mol. Med., 38, 55-62.
[Paruch 2006] Paruch, S.; El-Benna, J.; Djerdjouri, B.; Marullo, S.; Perianin, A. A role of p44/42 mitogen-activated protein kinases in formyl-peptide receptor-mediated phospholipase D activity and oxidant production (2006), FASEB J., 20, 142-144.
[Laulagnier 2004] Laulagnier, K.; Grand, D.; Dujardin, A.; Hamdi, S.; Vincent-Schneider, H.; Lankar, D.; Salles, J.P.; Bonnerot, C.; Perret, B.; Record, M. PLD2 is enriched on exosomes and its activity is correlated to the release of exosomes (2004), FEBS Lett., 572, 11-14.
[Meijer 2005] Meijer, H.J.G.; Latijnhouwers, M.; Ligterink, W.; Govers, F. A transmembrane phospholipase D in Phytophthora, a novel PLD subfamily (2005), Gene, 350, 173-182.
[Lee 2004] Lee, H.Y.; Park, J.B.; Jang, I.H.; Chae, Y.C.; Kim, J.H.; Kim, I.S.; Suh, P.G.; Ryu, S.H. Munc-18-1 inhibits phospholipase D activity by direct interaction in an epidermal growth factor-reversible manner (2004), J. Biol. Chem., 279, 16339-16348.
[Pappan 2004] Pappan, K.; Zheng, L.; Krishnamoorthi, R.; Wang, X. Evidence for and characterization of Ca2+ binding to the catalytic region of Arabidopsis thaliana phospholipase Dbeta (2004), J. Biol. Chem., 279, 47833-47839.
[Stahelin 2004] Stahelin, R.V.; Ananthanarayanan, B.; Blatner, N.R.; Singh, S.; Bruzik, K.S.; Murray, D.; Cho, W. Mechanism of membrane binding of the phospholipase D1 PX domain (2004), J. Biol. Chem., 279, 54918-54926.
[Uesugi 2005] Uesugi, Y.; Mori, K.; Arima, J.; Iwabuchi, M.; Hatanaka, T. Recognition of phospholipids in Streptomyces phospholipase D (2005), J. Biol. Chem., 280, 26143-26151.
[Kim 2006b] Kim, J.H.; Kim, H.W.; Jeon, H.; Suh, P.G.; Ryu, S.H. Phospholipase D1 regulates cell migration in a lipase activity-independent manner (2006), J. Biol. Chem., 281, 15747-15756.
[Henage 2006] Henage, L.G.; Exton, J.H.; Brown, H.A. Kinetic analysis of a mammalian phospholipase D: Allosteric modulation by monomeric GTPases, protein kinase C, and polyphosphoinositides (2006), J. Biol. Chem., 281, 3408-3417.
[Lee 2005] Lee, J.S.; Kim, J.H.; Jang, I.H.; Kim, H.S.; Han, J.M.; Kazlauskas, A.; Yagisawa, H.; Suh, P.G.; Ryu, S.H. Phosphatidylinositol (3,4,5)-triphosphate specifically interacts with the phox homology domain of phospholipase D1 and stimulates its activity (2005), J. Cell Sci., 118, 4405-4413.
[Peng 2005] Peng, Z.; Beaven, M.A. An essential role for phospholipase D in the activation of protein kinase C and degranulation in mast cells (2005), J. Immunol., 174, 5201-5208.
[di Fulvio 2005] di Fulvio, M.; Gomez-Cambronero, J. Phospholipase D (PLD) gene expression in human neutrophils and HL-60 differentiation (2005), J. Leukocyte Biol., 77, 999-1007.
[Pasquare 2004] Pasquare, S.J.; Salvador, G.A.; Giusto, N.M. Phospholipase D and phosphatidate phosphohydrolase activities in rat cerebellum during aging (2004), Lipids, 39, 553-560.
[Hui 2004] Hui, L.; Abbas, T.; Pielak, R.M.; Joseph, T.; bargonetti, J.; Foster, D.A. Phospholipase D elevates the level of MDM2 and suppresses DNA damage-induced increase in p53 (2004), Mol. Cell. Biol., 24, 5677-5686.
[Choi 2004] Choi, J.S.; Park, H.J.; Jo, Y.C.; Chun, M.H.; Chung, J.W.; Kim, J.M.; Min, D.S.; Lee, M.Y. Immunohistochemical localization of phospholipase D2 in embryonic rat brain (2004), Neurosci. Lett., 357, 147-151.
[Zonia 2004] Zonia, L.; Munnik, T. Osmotically induced cell swelling versus cell shrinking elicits specific changes in phospholipid signals in tobacco pollen tubes (2004), Plant Physiol., 134, 813-823.
[Nakazawa 2006] Nakazawa, Y.; Sato, H.; Uchino, M.; Takano, K. Purification, characterization and cloning of phospholipase D from peanut seeds (2006), Protein J., 25, 212-223.
[Kim 2010] Kim, M.; Moon, C.; Kim, H.; Shin, M.K.; Min, D.S.; Shin, T. Developmental levels of phospholipase D isozymes in the brain of developing rats (2010), Acta Histochem., 112, 81-91.
[Cho 2008] Cho, E.Y.; Yun, C.H.; Chae, H.Z.; Chae, H.J.; Ahn, T. Lysophosphatidylserine-induced functional switch of human cytochrome P450 1A2 and 2E1 from monooxygenase to phospholipase D (2008), Biochem. Biophys. Res. Commun., 376, 584-589.
[Gemeinhardt 2008] Gemeinhardt, A.; Alfalah, M.; Gueck, T.; Naim, H.; Fuhrmann, H. The influence of linoleic and linolenic acid on activity and intracellular localisation of phospholipase D in COS-1 cells (2008), Biol. Chem., 390, 253-258.
[Lewis 2009] Lewis, J.A.; Scott, S.A.; Lavieri, R.; Buck, J.R.; Selvy, P.E.; Stoops, S.L.; Armstrong, M.D.; Brown, H.A.; Lindsley, C.W. Design and synthesis of isoform-selective phospholipase D (PLD) inhibitors. Part I: Impact of alternative halogenated privileged structures for PLD1 specificity (2009), Bioorg. Med. Chem. Lett., 19, 1916-1920.
[Lavieri 2009] Lavieri, R.; Scott, S.A.; Lewis, J.A.; Selvy, P.E.; Armstrong, M.D.; Alex Brown, H.; Lindsley, C.W. Design and synthesis of isoform-selective phospholipase D (PLD) inhibitors. Part II. Identification of the 1,3,8-triazaspiro[4,5]decan-4-one privileged structure that engenders PLD2 selectivity (2009), Bioorg. Med. Chem. Lett., 19, 2240-2243.
[Simkhada 2009a] Simkhada, J.R.; Lee, H.J.; Jang, S.Y.; Kim, J.H.; Lee, H.C.; Sohng, J.K.; Yoo, J.C. A novel low molecular weight phospholipase D from Streptomyces sp. CS684 (2009), Biores. Technol., 100, 1388-1393.
[Simkhada 2009b] Simkhada, J.R.; Lee, H.J.; Jang, S.Y.; Cho, S.S.; Park, E.J.; Sohng, J.K.; Yoo, J.C. A novel alkalo- and thermostable phospholipase D from Streptomyces olivochromogenes (2009), Biotechnol. Lett., 31, 429-435.
[Disse 2009] Disse, J.; Vitale, N.; Bader, M.F.; Gerke, V. Phospholipase D1 is specifically required for regulated secretion of von Willebrand factor from endothelial cells (2009), Blood, 113, 973-980.
[Apostolakos 2008] Apostolakos, P.; Panteris, E.; Galatis, B. The involvement of phospholipases C and D in the asymmetric division of subsidiary cell mother cells of Zea mays (2008), Cell Motil. Cytoskeleton, 65, 863-875.
[Nagasaki 2008] Nagasaki, A.; Inotsume, K.; Kanada, M.; Uyeda, T.Q. Phospholipase D is essential for keratocyte-like migration of NBT-II cells (2008), Cell Struct. Funct., 33, 27-33.
[Dippe 2008] Dippe, M.; Mrestani-Klaus, C.; Schierhorn, A.; Ulbrich-Hofmann, R. Phospholipase D-catalyzed synthesis of new phospholipids with polar head groups (2008), Chem. Phys. Lipids, 152, 71-77.
[Kuppe 2008] Kuppe, K.; Kerth, A.; Blume, A.; Ulbrich-Hofmann, R. Calcium-induced membrane microdomains trigger plant phospholipase D activity (2008), ChemBioChem, 9, 2853-2859.
[Masayama 2008] Masayama, A.; Takahashi, T.; Tsukada, K.; Nishikawa, S.; Takahashi, R.; Adachi, M.; Koga, K.; Suzuki, A.; Yamane, T.; Nakano, H.; Iwasaki, Y. Streptomyces phospholipase D mutants with altered substrate specificity capable of phosphatidylinositol synthesis (2008), ChemBioChem, 9, 974-981.
[Jeon 2008] Jeon, S.J.; Kim, M.S.; Ahn, S.J.; Seo, J.S.; Lim, S.U.; Sung, J.H.; Kim, N.Y.; Jeong, H.D.; Lee, H.H.; Chung, J.K. Cloning and characterization of phospholipase D from olive flounder (Paralichthys olivaceus) (2008), Fish Shellfish Immunol., 24, 542-550.
[Khatoon 2008] Khatoon, H.; Talat, S.; Younus, H. Phospholipase D from Allium sativum bulbs: A highly active and thermal stable enzyme (2008), Int. J. Biol. Macromol., 42, 380-385.
[Sethu 2008] Sethu, S.; Mendez-Corao, G.; Melendez, A.J. Phospholipase D1 plays a key role in TNF-alpha signaling (2008), J. Immunol., 180, 6027-6034.
[Lee 2009a] Lee, J.S.; Bat-Ochir, M.; Demirev, A.V.; Nam, D.H. Molecular cloning of the phospholipase D gene from Streptomyces sp. YU100 and its expression in Escherichia coli (2009), J. Microbiol., 47, 116-122.
[Chae 2008] Chae, Y.C.; Kim, J.H.; Kim, K.L.; Kim, H.W.; Lee, H.Y.; Heo, W.D.; Meyer, T.; Suh, P.G.; Ryu, S.H. Phospholipase D activity regulates integrin-mediated cell spreading and migration by inducing GTP-Rac translocation to the plasma membrane (2008), Mol. Biol. Cell, 19, 3111-3123.
[Dippe 2009a] Dippe, M.; Ulbrich-Hofmann, R. Substrate specificity in phospholipid transformations by plant phospholipase D isoenzymes (2009), Phytochemistry, 70, 361-365.
[Hong 2008a] Hong, Y.; Pan, X.; Welti, R.; Wang, X. Phospholipase Dalpha3 is involved in the hyperosmotic response in Arabidopsis (2008), Plant Cell, 20, 803-816.
[Krinke 2009] Krinke, O.; Flemr, M.; Vergnolle, C.; Collin, S.; Renou, J.P.; Taconnat, L.; Yu, A.; Burketova, L.; Valentova, O.; Zachowski, A.; Ruelland, E. Phospholipase D activation is an early component of the salicylic acid signaling pathway in Arabidopsis thaliana cell suspensions (2009), Plant Physiol., 150, 424-436.
[Wan 2008] Wan, S.B.; Tian, L.; Tian, R.R.; Pan, Q.H.; Zhan, J.C.; Wen, P.F.; Chen, J.Y.; Zhang, P.; Wang, W.; Huang, W.D. Involvement of phospholipase D in the low temperature acclimation-induced thermotolerance in grape berry (2008), Plant Physiol. Biochem., 47, 504-510.
[Vorland 2008a] Vorland, M.; Holmsen, H. Phospholipase D in human platelets: presence of isoenzymes and participation of autocrine stimulation during thrombin activation (2008), Platelets, 19, 211-224.
[Vorland 2008b] Vorland, M.; Holmsen, H. Phospholipase D activity in human platelets is inhibited by protein kinase A, involving inhibition of phospholipase D1 translocation (2008), Platelets, 19, 300-307.
[Masayama 2009] Masayama, A.; Tsukada, K.; Ikeda, C.; Nakano, H.; Iwasaki, Y. Isolation of phospholipase D mutants having phosphatidylinositol-synthesizing activity with positional specificity on myo-inositol (2009), ChemBioChem, 10, 559-564.
[Monreal 2010] Monreal, J.A.; Lopez-Baena, F.J.; Vidal, J.; Echevarria, C.; Garcia-Maurino, S. Involvement of phospholipase D and phosphatidic acid in the light-dependent up-regulation of sorghum leaf phosphoenolpyruvate carboxylase-kinase (2010), J. Exp. Bot., 61, 2819-2827.
[Liu 2008] Liu, Y.; Fanburg, B.L. Phospholipase D signaling in serotonin-induced mitogenesis of pulmonary artery smooth muscle cells (2008), Am. J. Physiol. Lung Cell Mol. Physiol., 295, L471-L478.
[Dippe 2009b] Dippe, M.; Ulbrich-Hofmann, R. Spectrophotometric determination of phosphatidic acid via iron(III) complexation for assaying phospholipase D activity (2009), Anal. Biochem., 392, 169-173.
[Taves 2008] Taves, J.; Rastedt, D.; Canine, J.; Mork, D.; Wallert, M.A.; Provost, J.J. Sodium hydrogen exchanger and phospholipase D are required for alpha1-adrenergic receptor stimulation of metalloproteinase-9 and cellular invasion in CCL39 fibroblasts (2008), Arch. Biochem. Biophys., 477, 60-66.
[Mander 2009] Mander, P.; Simkhada, J.R.; Cho, S.S.; Park, S.J.; Choi, H.S.; Lee, H.C.; Sohng, J.K.; Yoo, J.C. A novel Ca2+-dependent phospholipase D from Streptomyces tendae, possessing only hydrolytic activity (2009), Arch. Pharm. Res., 32, 1461-1467.
[Rappley 2009] Rappley, I.; Gitler, A.D.; Selvy, P.E.; LaVoie, M.J.; Levy, B.D.; Brown, H.A.; Lindquist, S.; Selkoe, D.J. Evidence that alpha-synuclein does not inhibit phospholipase D (2009), Biochemistry, 48, 1077-1083.
[Hamdi 2008] Hamdi, S.M.; Cariven, C.; Coronas, S.; Malet, N.; Chap, H.; Perret, B.; Salles, J.P.; Record, M. Potential role of phospholipase D2 in increasing interleukin-2 production by T-lymphocytes through activation of mitogen-activated protein kinases ERK1/ERK2 (2008), Biochim. Biophys. Acta, 1781, 263-269.
[Riebeling 2008] Riebeling, C.; Bourgoin, S.; Shields, D. Caspase cleavage of phospholipase D1 in vitro alters its regulation and reveals a novel property of the loop region (2008), Biochim. Biophys. Acta, 1781, 376-382.
[Donaldson 2009] Donaldson, J.G. Phospholipase D in endocytosis and endosomal recycling pathways (2009), Biochim. Biophys. Acta, 1791, 845-849.
[Rudge 2009] Rudge, S.A.; Wakelam, M.J. Inter-regulatory dynamics of phospholipase D and the actin cytoskeleton (2009), Biochim. Biophys. Acta, 1791, 856-861.
[Lee 2009b] Lee, C.S.; Kim, K.L.; Jang, J.H.; Choi, Y.S.; Suh, P.G.; Ryu, S.H. The roles of phospholipase D in EGFR signaling (2009), Biochim. Biophys. Acta, 1791, 862-868.
[Raghu 2009] Raghu, P.; Manifava, M.; Coadwell, J.; Ktistakis, N.T. Emerging findings from studies of phospholipase D in model organisms (and a short update on phosphatidic acid effectors) (2009), Biochim. Biophys. Acta, 1791, 889-897.
[Kanaho 2009] Kanaho, Y.; Funakoshi, Y.; Hasegawa, H. Phospholipase D signalling and its involvement in neurite outgrowth (2009), Biochim. Biophys. Acta, 1791, 898-904.
[Uesugi 2009] Uesugi, Y.; Hatanaka, T. Phospholipase D mechanism using Streptomyces PLD (2009), Biochim. Biophys. Acta, 1791, 962-969.
[Oliveira 2010] Oliveira, T.G.; Di Paolo, G. Phospholipase D in brain function and Alzheimer's disease (2010), Biochim. Biophys. Acta, 1801, 799-805.
[Park 2009] Park, M.H.; Ahn, B.H.; Hong, Y.K.; Min, D.S. Overexpression of phospholipase D enhances matrix metalloproteinase-2 expression and glioma cell invasion via protein kinase C and protein kinase A/NF-kappaB/Sp1-mediated signaling pathways (2009), Carcinogenesis, 30, 356-365.
[Pejchar 2008] Pejchar, P.; Pleskot, R.; Schwarzerova, K.; Martinec, J.; Valentova, O.; Novotna, Z. Aluminum ions inhibit phospholipase D in a microtubule-dependent manner (2008), Cell Biol. Int., 32, 554-556.
[Greco 2009] Greco, E.; Santucci, M.B.; Quintiliani, G.; Papi, M.; De Spirito, M.; Fraziano, M. CpG oligodeoxynucleotides promote phospholipase D dependent phagolysosome maturation and intracellular mycobacterial killing in M. tuberculosis infected type II alveolar epithelial cells (2009), Cell. Immunol., 259, 1-4.
[Park 2010] Park, S.Y.; Cho, J.H.; Ma, W.; Choi, H.J.; Han, J.S. Phospholipase D2 acts as an important regulator in LPS-induced nitric oxide synthesis in Raw 264.7 cells (2010), Cell. Signal., 22, 619-628.
[Morasso 2009] Morasso, C.; Bellini, T.; Monti, D.; Bassi, M.; Prosperi, D.; Riva, S. Dispersed phantom scatterer technique reveals subtle differences in substrate recognition by phospholipase D inactive mutants (2009), ChemBioChem, 10, 639-644.
[Buxmann 2010a] Buxmann, W.; Bindrich, U.; Heinz, V.; Knorr, D.; Franke, K. Influencing emulsifying properties of egg yolk by enzymatic modification by phospholipase D from Streptomyces chromofuscus Part 1: technological properties of incubated egg yolk (2010), Colloids Surf. B Biointerfaces, 76, 186-191.
[Buxmann 2010b] Buxmann, W.; Bindrich, U.; Strijowski, U.; Heinz, V.; Knorr, D.; Franke, K. Influencing emulsifying properties of egg yolk by enzymatic modification with phospholipase D. Part 2: structural changes of egg yolk due to incubation (2010), Colloids Surf. B Biointerfaces, 76, 192-198.
[Zeng 2009] Zeng, X.X.; Zheng, X.; Xiang, Y.; Cho, H.P.; Jessen, J.R.; Zhong, T.P.; Solnica-Krezel, L.; Brown, H.A. Phospholipase D1 is required for angiogenesis of intersegmental blood vessels in zebrafish (2009), Dev. Biol., 328, 363-376.
[Haga 2009] Haga, Y.; Miwa, N.; Jahangeer, S.; Okada, T.; Nakamura, S. CtBP1/BARS is an activator of phospholipase D1 necessary for agonist-induced macropinocytosis (2009), EMBO J., 28, 1197-1207.
[Kang 2009] Kang, D.W.; Lee, J.Y.; Oh, D.H.; Park, S.Y.; Woo, T.M.; Kim, M.K.; Park, M.H.; Jang, Y.H.; Min, d.o..S. Triptolide-induced suppression of phospholipase D expression inhibits proliferation of MDA-MB-231 breast cancer cells (2009), Exp. Mol. Med., 41, 678-685.
[Issuree 2009] Issuree, P.D.; Pushparaj, P.N.; Pervaiz, S.; Melendez, A.J. Resveratrol attenuates C5a-induced inflammatory responses in vitro and in vivo by inhibiting phospholipase D and sphingosine kinase activities (2009), FASEB J., 23, 2412-2424.
[Glitsch 2010] Glitsch, M.D. Activation of native TRPC3 cation channels by phospholipase D (2010), FASEB J., 24, 318-325.
[Driskell 2009] Driskell, L.O.; Yu, X.J.; Zhang, L.; Liu, Y.; Popov, V.L.; Walker, D.H.; Tucker, A.M.; Wood, D.O. Directed mutagenesis of the Rickettsia prowazekii pld gene encoding phospholipase D (2009), Infect. Immun., 77, 3244-3248.
[Jacobs 2010] Jacobs, A.C.; Hood, I.; Boyd, K.L.; Olson, P.D.; Morrison, J.M.; Carson, S.; Sayood, K.; Iwen, P.C.; Skaar, E.P.; Dunman, P.M. Inactivation of phospholipase D diminishes Acinetobacter baumannii pathogenesis (2010), Infect. Immun., 78, 1952-1962.
[Peltz 2009] Peltz, A.; Sherwani, S.I.; Kotha, S.R.; Mazerik, J.N.; O'Connor Butler, E.S.; Kuppusamy, M.L.; Hagele, T.; Magalang, U.J.; Kuppusamy, P.; Marsh, C.B.; Parinandi, N.L. Calcium and calmodulin regulate mercury-induced phospholipase D activation in vascular endothelial cells (2009), Int. J. Toxicol., 28, 190-206.
[Idkowiak-Baldys 2009] Idkowiak-Baldys, J.; Baldys, A.; Raymond, J.R.; Hannun, Y.A. Sustained receptor stimulation leads to sequestration of recycling endosomes in a classical protein kinase C- and phospholipase D-dependent manner (2009), J. Biol. Chem., 284, 22322-22331.
[Fang 2010] Fang, M.; Olivares-Navarrete, R.; Wieland, M.; Cochran, D.L.; Boyan, B.D.; Schwartz, Z. The role of phospholipase D in osteoblast response to titanium surface microstructure (2010), J. Biomed. Mater. Res. A, 93, 897-909.
[Cowell 2009] Cowell, C.F.; Doeppler, H.; Yan, I.K.; Hausser, A.; Umezawa, Y.; Storz, P. Mitochondrial diacylglycerol initiates protein-kinase D1-mediated ROS signaling (2009), J. Cell Sci., 122, 919-928.
[Madrid 2010] Madrid, E.; Corchete, P. Silymarin secretion and its elicitation by methyl jasmonate in cell cultures of Silybum marianum is mediated by phospholipase D-phosphatidic acid (2010), J. Exp. Bot., 61, 747-754.
[El Azreq 2010] El Azreq, M.A.; Garceau, V.; Harbour, D.; Pivot-Pajot, C.; Bourgoin, S.G. Cytohesin-1 regulates the Arf6-phospholipase D signaling axis in human neutrophils: impact on superoxide anion production and secretion (2010), J. Immunol., 184, 637-649.
[Koch 2009] Koch, T.; Seifert, A.; Wu, D.F.; Rankovic, M.; Kraus, J.; Boerner, C.; Brandenburg, L.O.; Schroeder, H.; Hoellt, V. mu-opioid receptor-stimulated synthesis of reactive oxygen species is mediated via phospholipase D2 (2009), J. Neurochem., 110, 1288-1296.
[Everett 2010] Everett, P.B.; Senogles, S.E. D3 dopamine receptor signals to activation of phospholipase D through a complex with Rho (2010), J. Neurochem., 112, 963-971.
[Moon 2008] Moon, C.; Kim, H.; Kim, S.; Lee, Y.; Shin, M.K.; Min, d.o..S.; Shin, T. Transient expression of phospholipase D1 during heart development in rats (2008), J. Vet. Med. Sci., 70, 411-413.
[Moon 2009] Moon, C.; Jeong, J.; Shin, M.K.; Min, d.o..S.; Shin, T. Expression of phospholipase D isozymes in mouse lungs during postnatal development (2009), J. Vet. Med. Sci., 71, 965-968.
[Mancini 2009] Mancini, F.; Savarino, A.; Losardo, M.; Cassone, A.; Ciervo, A. Characterization of the serological response to phospholipase D protein of Chlamydophila pneumoniae in patients with acute coronary syndromes (2009), Microbes Infect., 11, 367-373.
[Nakazawa 2009] Nakazawa, Y.; Uchino, M.; Sagane, Y.; Sato, H.; Takano, K. Isolation and characterization of actinomycetes strains that produce phospholipase D having high transphosphatidylation activity (2009), Microbiol. Res., 164, 43-48.
[Liu 2010] Liu, B.; Yao, L.; Wang, W.; Gao, J.; Chen, F.; Wang, S.; Xu, Y.; Tang, L.; Jia, Y. Molecular cloning and characterization of phospholipase D from Jatropha curcas (2010), Mol. Biol. Rep., 37, 939-946.
[Steinhour 2008] Steinhour, E.; Sherwani, S.I.; Mazerik, J.N.; Ciapala, V.; O'Connor Butler, E.; Cruff, J.P.; Magalang, U.; Parthasarathy, S.; Sen, C.K.; Marsh, C.B.; Kuppusamy, P.; Parinandi, N.L. Redox-active antioxidant modulation of lipid signaling in vascular endothelial cells: vitamin C induces activation of phospholipase D through phospholipase A2, lipoxygenase, and cyclooxygenase (2008), Mol. Cell. Biochem., 315, 97-112.
[Webb 2010] Webb, L.M.; Arnholt, A.T.; Venable, M.E. Phospholipase D modulation by ceramide in senescence (2010), Mol. Cell. Biochem., 337, 153-158.
[Mor 2009] Mor, A.; Wynne, J.P.; Ahearn, I.M.; Dustin, M.L.; Du, G.; Philips, M.R. Phospholipase D1 regulates lymphocyte adhesion via upregulation of Rap1 at the plasma membrane (2009), Mol. Cell. Biol., 29, 3297-3306.
[Henkels 2010] Henkels, K.M.; Peng, H.J.; Frondorf, K.; Gomez-Cambronero, J. A comprehensive model that explains the regulation of phospholipase D2 activity by phosphorylation-dephosphorylation (2010), Mol. Cell. Biol., 30, 2251-2263.
[Yoon 2009] Yoon, S.H.; Min, d.o..S.; Bae, Y.S. Over-expression of phospholipase D isozymes down-regulates protein kinase CKII activity via proteasome-dependent CKIIbeta degradation in NIH3T3 cells (2009), Mol. Cells, 27, 299-305.
[Brandenburg 2009] Brandenburg, L.O.; Seyferth, S.; Wruck, C.J.; Koch, T.; Rosenstiel, P.; Lucius, R.; Pufe, T. Involvement of phospholipase D 1 and 2 in the subcellular localization and activity of formyl-peptide-receptors in the human colonic cell line HT29 (2009), Mol. Membr. Biol., 26, 371-383.
[Knoepp 2008] Knoepp, S.M.; Chahal, M.S.; Xie, Y.; Zhang, Z.; Brauner, D.J.; Hallman, M.A.; Robinson, S.A.; Han, S.; Imai, M.; Tomlinson, S.; Meier, K.E. Effects of active and inactive phospholipase D2 on signal transduction, adhesion, migration, invasion, and metastasis in EL4 lymphoma cells (2008), Mol. Pharmacol., 74, 574-584.
[Hong 2008b] Hong, Y.; Zheng, S.; Wang, X. Dual functions of phospholipase Dalpha1 in plant response to drought (2008), Mol. Plant, 1, 262-269.
[Kawasaki 2008] Kawasaki, S.; Watanabe, S.; Kimura, S.; Fujita, R.; Ochiai, J.; Sasaki, K. Regulation of dopamine-induced Na+ current response by small G-protein RhoB or C and phospholipase D in Aplysia neurons (2008), Neurosci. Res., 60, 147-155.
[Brandenburg 2008] Brandenburg, L.O.; Konrad, M.; Wruck, C.; Koch, T.; Pufe, T.; Lucius, R. Involvement of formyl-peptide-receptor-like-1 and phospholipase D in the internalization and signal transduction of amyloid beta 1-42 in glial cells (2008), Neuroscience, 156, 266-276.
[Hong 2009a] Hong, Y.; Zhang, W.; Wang, X. Phospholipase D and phosphatidic acid signalling in plant response to drought and salinity (2009), Plant Cell Environ., 33, 627-635.
[Hong 2009b] Hong, Y.; Devaiah, S.P.; Bahn, S.C.; Thamasandra, B.N.; Li, M.; Welti, R.; Wang, X. Phospholipase D epsilon and phosphatidic acid enhance Arabidopsis nitrogen signaling and growth (2009), Plant J., 58, 376-387.
[Pleskot 2010] Pleskot, R.; Potocky, M.; Pejchar, P.; Linek, J.; Bezvoda, R.; Martinec, J.; Valentova, O.; Novotna, Z.; Zarsky, V. Mutual regulation of plant phospholipase D and the actin cytoskeleton (2010), Plant J., 62, 494-507.
[Yamaguchi 2009] Yamaguchi, T.; Kuroda, M.; Yamakawa, H.; Ashizawa, T.; Hirayae, K.; Kurimoto, L.; Shinya, T.; Shibuya, N. Suppression of a phospholipase D gene, OsPLDbeta1, activates defense responses and increases disease resistance in rice (2009), Plant Physiol., 150, 308-319.
[Hong 2008c] Hong, Y.; Pan, X.; Welti, R.; Wang, X. The effect of phospholipase Dalpha3 on Arabidopsis response to hyperosmotic stress and glucose (2008), Plant Signal. Behav., 3, 1099-1100.
[Taniguchi 2010] Taniguchi, Y.Y.; Taniguchi, M.; Tsuge, T.; Oka, A.; Aoyama, T. Involvement of Arabidopsis thaliana phospholipase Dzeta2 in root hydrotropism through the suppression of root gravitropism (2010), Planta, 231, 491-497.
[Sun 2008] Sun, Y.; Fang, Y.; Yoon, M.S.; Zhang, C.; Roccio, M.; Zwartkruis, F.J.; Armstrong, M.; Brown, H.A.; Chen, J. Phospholipase D1 is an effector of Rheb in the mTOR pathway (2008), Proc. Natl. Acad. Sci. USA, 105, 8286-8291.
[Ray 2011] Ray, S.; Chen, Y.; Ayoung, J.; Hanna, R.; Brazill, D. Phospholipase D controls Dictyostelium development by regulating G protein signaling (2011), Cell. Signal., 23, 335-343.
[Ma 2010] Ma, W.N.; Park, S.Y.; Han, J.S. Role of phospholipase D1 in glucose-induced insulin secretion in pancreatic beta cells (2010), Exp. Mol. Med., 42, 456-464.
[Hodges 2011] Hodges, R.R.; Guilbert, E.; Shatos, M.A.; Natarajan, V.; Dartt, D.A. Phospholipase D1, but not D2, regulates protein secretion via Rho/ROCK in a Ras/Raf-independent, MEK-dependent manner in rat lacrimal gland (2011), Invest. Ophthalmol. Vis. Sci., 52, 2199-2210.
[Jaafar 2011] Jaafar, R.; Zeiller, C.; Pirola, L.; Di Grazia, A.; Naro, F.; Vidal, H.; Lefai, E.; Nemoz, G. Phospholipase D regulates myogenic differentiation through the activation of both mTORC1 and mTORC2 complexes (2011), J. Biol. Chem., 286, 22609-22621.
[Shen 2011] Shen, P.; Wang, R.; Jing, W.; Zhang, W. Rice phospholipase Dalpha is involved in salt tolerance by the mediation of H+-ATPase activity and transcription (2011), J. Integr. Plant Biol., 53, 289-299.
[Lavieri 2010] Lavieri, R.R.; Scott, S.A.; Selvy, P.E.; Kim, K.; Jadhav, S.; Morrison, R.D.; Daniels, J.S.; Brown, H.A.; Lindsley, C.W. Design, synthesis, and biological evaluation of halogenated N-(2-(4-oxo-1-phenyl-1,3,8-triazaspiro[4.5]decan-8-yl)ethyl)benzamides: discovery of an isoform-selective small molecule phospholipase D2 inhibitor (2010), J. Med. Chem., 53, 6706-6719.
[Moreno-Perez 2010] Moreno-Perez, A.J.; Martinez-Force, E.; Garces, R.; Salas, J.J. Phospholipase Dalpha from sunflower (Helianthus annuus): cloning and functional characterization (2010), J. Plant Physiol., 167, 503-511.
[Abdelkafi 2011] Abdelkafi, S.; Abousalham, A. Kinetic study of sunflower phospholipase Dalpha: Interactions with micellar substrate, detergents and metals (2011), Plant Physiol. Biochem., 49, 752-757.
[Nakazawa 2010] Nakazawa, Y.; Sagane, Y.; Kikuchi, T.; Uchino, M.; Nagai, T.; Sato, H.; Toeda, K.; Takano, K. Purification, biochemical characterization, and cloning of phospholipase D from Streptomyces racemochromogenes strain 10-3 (2010), Protein J., 29, 598-608.
[Chen 2013] Chen, S.; Xu, L.; Li, Y.; Hao, N.; Yan, M. Bioconversion of phosphatidylserine by phospholipase D from Streptomyces racemochromogenes in a microaqueous water-immiscible organic solvent (2013), Biosci. Biotechnol. Biochem., 77, 1939-1941.
[Damnjanovic 2014] Damnjanovic, J.; Nakano, H.; Iwasaki, Y. Deletion of a dynamic surface loop improves stability and changes kinetic behavior of phosphatidylinositol-synthesizing Streptomyces phospholipase D (2014), Biotechnol. Bioeng., 111, 674-682.
[Tanaka 2013] Tanaka, T.; Kida, T.; Imai, H.; Morishige, J.; Yamashita, R.; Matsuoka, H.; Uozumi, S.; Satouchi, K.; Nagano, M.; Tokumura, A. Identification of a sphingolipid-specific phospholipase D activity associated with the generation of phytoceramide-1-phosphate in cabbage leaves (2013), FEBS J., 280, 3797-3809.
[Liu 2014] Liu, Y.; Zhang, T.; Qiao, J.; Liu, X.; Bo, J.; Wang, J.; Lu, F. High-yield phosphatidylserine production via yeast surface display of phospholipase D from Streptomyces chromofuscus on Pichia pastoris (2014), J. Agric. Food Chem., 62, 5354-5360.
[Damnjanovic 2013] Damnjanovic, J.; Iwasaki, Y. Phospholipase D as a catalyst: application in phospholipid synthesis, molecular structure and protein engineering (2013), J. Biosci. Bioeng., 116, 271-280.
[Brandenburg 2014] Brandenburg, L.O.; Pufe, T.; Koch, T. Role of phospholipase d in G-protein coupled receptor function (2014), Membranes, 4, 302-318.
[Damnjanovic 2012] Damnjanovic, J.; Takahashi, R.; Suzuki, A.; Nakano, H.; Iwasaki, Y. Improving thermostability of phosphatidylinositol-synthesizing Streptomyces phospholipase D (2012), Protein Eng. Des. Sel., 25, 415-424.
[Bumpus 2017] Bumpus, T.W.; Baskin, J.M. Clickable substrate mimics enable imaging of phospholipase D activity (2017), ACS Cent. Sci., 3, 1070-1077 .
[Scott 2015] Scott, S.; Spencer, C.; OReilly, M.; Brown, K.; Lavieri, R.; Cho, C.; Jung, D.; Larock, R.; Brown, H.; Lindsley, C. Discovery of desketoraloxifene analogues as inhibitors of mammalian, Pseudomonas aeruginosa, and NAPE phospholipase D enzymes (2015), ACS Chem. Biol., 10, 421-432 .
[Spencer 2015] Spencer, C.; Brown, H.A. Biochemical characterization of a Pseudomonas aeruginosa phospholipase D (2015), Biochemistry, 54, 1208-1218 .
[Rahier 2016] Rahier, R.; Noiriel, A.; Abousalham, A. Functional characterization of the N-terminal C2 domain from Arabidopsis thaliana phospholipase Dalpha and Dbeta (2016), BioMed Res. Int., 2016, 2721719 .
[Park 2018] Park, J.; Park, J.; Lee, J.; Kim, D.; Hahm, J.; Bae, Y. Role of phospholipase D in the lifespan of Caenorhabditis elegans (2018), Exp. Mol. Med., 50, 008 .
[Zhu 2015] Zhu, M.; Zou, J.; Li, T.; OBrien, S.A.; Zhang, Y.; Ogden, S.; Zhang, W. Differential roles of phospholipase D proteins in FcepsilonRI-mediated signaling and mast cell function (2015), J. Immunol., 195, 4492-4502 .